Microtubule organizing center
Organism: Homo sapiens
Source: UniProt location, location

Members (509):
1. ACTR1A, ACTR1B, AGBL2, AGBL4, AHI1, AJUBA, AKAP11, AKAP9, AKNA, ALDOB, ALMS1, ALPK1, ARFGEF2, ARL2, ARL2BP, ARL3, ARMC9, ATF4, ATF5, ATM, ATP6V1D, ATXN10, AUNIP, AURKA, BBS1, BBS2, BBS4, BBS5, BBS7, BBS9, BCCIP, BCL2L1, BICDL1, BIRC6, BLOC1S2, BOD1, BOD1L2, BRCA2, BRSK1, BRSK2, BUB1B, C10orf90, C2CD3, CABCOCO1, CADPS2, CALM1, CALM2, CALM3, CAMK2B, CBY1
2. CC2D1A, CCDC102B, CCDC112, CCDC116, CCDC120, CCDC124, CCDC13, CCDC14, CCDC141, CCDC146, CCDC15, CCDC18, CCDC22, CCDC28B, CCDC38, CCDC42, CCDC57, CCDC61, CCDC66, CCDC68, CCDC78, CCDC8, CCDC81, CCDC85B, CCDC88A, CCDC88B, CCDC92, CCNB1, CCNF, CCP110, CCSAP, CCT4, CCT5, CCT8, CDC14A, CDC16, CDC20, CDC25B, CDC42, CDK1, CDK2, CDK5RAP2, CDK5RAP3, CDK6, CDKL5, CENATAC, CEP104, CEP112, CEP120, CEP126
3. CEP128, CEP131, CEP135, CEP152, CEP162, CEP164, CEP170, CEP19, CEP192, CEP20, CEP250, CEP290, CEP295, CEP350, CEP41, CEP43, CEP44, CEP55, CEP57, CEP57L1, CEP63, CEP68, CEP70, CEP72, CEP76, CEP78, CEP83, CEP85, CEP85L, CEP89, CEP95, CEP97, CETN1, CETN2, CETN3, CFAP184, CFAP20, CFAP263, CFAP53, CFAP58, CFAP96, CHD3, CHD4, CHEK1, CIB1, CIBAR1, CIBAR2, CIR1, CKAP5, CLASP1
4. CLASP2, CLIC4, CNTLN, CNTRL, CNTROB, CPAP, CPLANE2, CRACR2A, CRMP1, CROCC, CSAG1, CSNK1A1, CSNK1D, CSPP1, CSTPP1, CTDP1, CTNNB1, CUL3, CUL7, CYLD, DAPK3, DCAF1, DCAF12, DCLRE1B, DCTN1, DCTN2, DCTN3, DCTN4, DDX11, DDX3X, DHX9, DIAPH1, DISC1, DNM2, DTL, DYNC2I1, DYNC2I2, DYNC2LI1, DYNLL1, DYNLT4, DYRK3, DZANK1, DZIP1, DZIP1L, ECPAS, ECT2, EEF1AKMT3, EFHC1, EML4, ENKD1
5. ENTR1, ERC1, ERCC6L2, EVI5, EXOC4, EYS, FAM110A, FAM110B, FAM110C, FAM161A, FAM184A, FAM234B, FBF1, FBXL13, FBXL7, FBXO31, FEZ1, FIGN, FLCN, FLII, FRY, FSD1, FTCD, GIT1, GLG1, GNAI1, GNAI2, GNAI3, HAUS1, HAUS2, HAUS3, HAUS4, HAUS5, HAUS6, HAUS7, HAUS8, HDAC6, HEPACAM2, HERC2, HNRNPU, HOOK2, HSF1, HSPA1A, HSPA1B, HYLS1, IFT140, IFT20, IFT88, ILK, INTU
6. IQCB1, IRAG2, IST1, JTB, KAT2A, KAT2B, KATNA1, KATNB1, KHDC3L, KIAA0586, KIAA0753, KIAA1217, KIF13A, KIF18A, KIF20B, KIF24, KIF25, KIF2A, KIF2B, KIF3A, KIFC1, KIFC3, KIZ, KLHL22, KMT2E, KNSTRN, LATS1, LATS2, LCA5, LIMK2, LRRC45, LRRC49, LRRCC1, LRWD1, LUZP1, LZTS2, MAD1L1, MAGI2, MAK, MAP10, MAP2K1, MAP3K11, MAP4, MAP7D1, MAP7D2, MAPK1, MAPK15, MAPRE1, MARK4, MASTL
7. MCPH1, MCRS1, MDM1, MIB1, MICALL1, MKKS, MKS1, MLLT11, MMS19, MPHOSPH9, MPLKIP, MVB12A, MYO18A, MZT1, MZT2A, MZT2B, NCKAP5L, NDE1, NDEL1, NDRG1, NEDD1, NEIL1, NEK1, NEK2, NEK6, NEK7, NEK8, NEURL4, NFS1, NIN, NINL, NLRP3, NME7, NPHP4, NPM1, NR3C1, NSFL1C, NUBP1, NUBP2, NUDCD2, NUMA1, NUP62, OBSL1, ODAD3, ODF1, ODF2, ODF2L, OFD1, PAFAH1B1, PAK1
8. PARD6A, PARP3, PCM1, PCNT, PDCD6IP, PDE4D, PDE4DIP, PHF1, PIBF1, PJA2, PLA2G3, PLEKHA7, PLK1, PLK2, PLK3, PLK4, POC1A, POC1B, POC5, PPP1CC, PPP1R35, PPP1R42, PPP4C, PPP4R2, PPP4R3A, PPP4R3B, PROSER3, PSKH1, PTK2, PTPN20, RAB11FIP3, RAB11FIP4, RAB34, RAB3IP, RAB6C, RAB8A, RABEP2, RABGAP1, RABL2B, RAD18, RAD51, RAD51D, RASSF1, RASSF10, RASSF7, RBBP6, RELB, RGCC, RGS14, RILPL1
9. RILPL2, RITA1, RNF19A, ROCK1, ROCK2, RPGRIP1L, RPS7, RRP7A, RTRAF, RTTN, RUVBL1, SAC3D1, SASS6, SAXO1, SCLT1, SCYL1, SDCCAG8, SEPTIN1, SFI1, SGO1, SIRT2, SKA1, SLF1, SLMAP, SNCG, SNX10, SPAG5, SPAG8, SPAST, SPATC1, SPDL1, SPICE1, SPMIP4, SPOUT1, SSNA1, SSX2IP, STARD9, STIL, STK3, STOX1, STX1B, TACC1, TACC2, TACC3, TAPT1, TBC1D31, TBCCD1, TBCD, TCHP, TCP1
10. TEDC1, TEDC2, TEKT2, TENT5C, TESK1, TEX9, TM9SF2, TMUB1, TNKS, TOPBP1, TP53, TPGS1, TPGS2, TPPP, TRIM43, TRIM69, TRIOBP, TRIP4, TSG101, TSGA10, TSKS, TSSK2, TTBK2, TTC23L, TTC28, TTC8, TTLL12, TUBD1, TUBE1, TUBG1, TUBG2, TUBGCP2, TUBGCP3, TUBGCP4, TUBGCP5, TUBGCP6, TXNDC9, UBXN2B, UBXN6, UNC119, USH1G, USP20, USP33, USP50, UXT, WASH2P, WASH3P, WASHC1, WDR35, WDR62
11. WDR90, WRAP73, XRCC2, YES1, YPEL5, ZFYVE19, ZFYVE26, ZMYND10, ZNF365